CPXM1 (carboxypeptidase X (M14 family), member 1)
Signalling relations curated in SPIKE. Organism: Homo sapiens.

Interacts with: MAPK3 (Y2H) [PMID 18624398]